Regulon: NreC regulon
Species: Staphylococcus haemolyticus JCSC1435
Database: RegPrecise 3
Biological process: Nitrate and nitrite respiration
Effector: NreB, sensor histidine kinase (Nitrate, Nitrite)
Regulator family: OmpR
Regulator locus tag: SH0660
Regulog: NreC - Staphylococcaceae
Regulator type: Transcription factor
Regulation mode: activator
Size: 11 genes in 3 operons
Method: comparative genomics reconstruction; positions are relative to the first gene's start codon

Regulated operons:
Operon nasD-nasE-nasF
  Site: ATTAGGGAATTCCCCGAT at -170 (score 5.8)
  nasD (SH0651): assimilatory nitrite reductase, large subunit
  nasE (SH0652): assimilatory nitrite reductase, small subunit
  nasF (SH0653): uroporphyrin-III C-methyl transferase
Operon narG-narH-narJ-narI-nreA-nreB-nreC
  Site: ATTAGGACATTCCCTAAT at -118 (score 5.9)
  narG (SH0654): respiratory nitrate reductase alpha chain
  narH (SH0655): respiratory nitrate reductase beta chain
  narJ (SH0656): respiratory nitrate reductase molybdenum cofactor assembly chaperone
  narI (SH0657): respiratory nitrate reductase gamma chain
  nreA (SH0658): nitrate reduction control protein, certain function is unclear
  nreB (SH0659): nitrate respiration regulation two-component system, sensor histidine kinase
  nreC (SH0660): nitrate respiration regulation two-component system, response regulator
Operon narK
  Site: ATAAGGGAATATCCTTAT at -141 (score 5.7)
  narK (SH0661): nitrate-nitrite antiporter
